# S15 regulon

Organism: Haemophilus influenzae Rd KW20
Source: RegPrecise 3
Regulator type: RNA regulatory element
Size: 2 genes in 2 operons
Method: comparative genomics reconstruction; positions are relative to the first gene's start codon

Regulated operons:
Operon rpsO
  Element: GTCATCGCTGAGTTA... at -63 (score 102.4)
  rpsO (HI1328): SSU ribosomal protein S15p (S13e)
Operon rpsO
  Element: CACTTCCGTCATAAA... at -61 (score 78.3)
  rpsO (HI1468): SSU ribosomal protein S15p (S13e)

Biological process: Ribosome biogenesis
Regulator family: RF00114
Regulog: S15 - Pasteurellales
